Amino acid conjugation of benzoic acid
Organism: Sus scrofa. WikiPathways WP1577.
This pathway was inferred from Homo sapiens pathway WP521(r32135)] with a 50% conversion rate.
Classified as: amino acid metabolic pathway

Despite being the first conjugation reaction demonstrated in humans, amino acid conjugation as a route of metabolism of xenobiotic carboxylic acids is not well characterised. This is principally due to the small number and limited structural diversity of xenobiotic substrates for amino acid conjugation. Unlike CYP and uridine 5′-diphosphate glucuronosyltransferase, which are localised in the endoplasmic reticulum, the enzymes of amino acid conjugation reside in mitochondria. Unique among drug metabolism pathways, amino acid conjugation involves initial formation of a xenobiotic acyl-CoA thioester that is then conjugated principally with glycine in humans. Exogenously administered benzoic acid is metabolised to hippuric acid with a conjugation reaction in humans (as discovered in the first metabolism study in humans).

Steps of the pathway (the order is not curated; it follows the arrows of the diagram):
1. Benzoic acid leads to Benzoic acid AMP ester
2. Benzoic acid AMP ester leads to AMP
3. Benzoic acid AMP ester leads to Benzoyl-CoA
4. Benzoyl-CoA leads to Coenzyme A
5. Benzoyl-CoA leads to hippuric acid (stimulated by GLYAT:GLYATL2:GLYATL1 complex)
6. ATP -- Phosphate
7. Acetyl CoA leads to Benzoyl-CoA
8. glycine leads to hippuric acid

Gene products (2): GLYAT, GLYATL2

Small molecules: hippuric acid (HMDB0000714), Coenzyme A (HMDB0001423), Phosphate (HMDB0001429), Acetyl CoA (CAS 72-89-9), glycine (HMDB0000123), ATP (HMDB0000538), Benzoic acid (HMDB0001870), Benzoyl-CoA (HMDB0002252), AMP (HMDB0000045), Benzoic acid AMP ester (HMDB0001870)